Pathway figure: Regulatory mechanisms of phosphate homeostasis
Paper: Phosphate homeostasis and its role in bone health. Maria Goretti M. G. Penido, et al. Pediatr Nephrol. 2012 Nov;27(11):2039-2048. PMC3461213, F1
Possible Homo sapiens genes, matched automatically to the figure's text: PTH, FGF23, DMP1, PHEX

Caption: Regulatory mechanisms of phosphate homeostasis. A–H Intestine–bone–kidney–parathyroid axis. In the intestine, phosphate is actively absorbed through the cells or passively through the paracellular pathway. Its serum concentration is tightly regulated by parathyroid hormone (PTH), bone, and kidney. PTH stimulates phosphate excretion and calcitriol synthesis in the kidney; in turn, low phosphate and calcitriol directly inhibit PTH production. In the bone, PTH may stimulate fibroblast growth factor-23 (FGF-23) production and increase phosphate release following an increase in bone resorption. In the kidney, FGF-23 suppresses phosphate reabsorption and the synthesis of 1α, 25-dihydroxyvitamin D [1,25(OH)2D3], and in the parathyroid glands FGF23 suppresses the production and secretion of PTH. FGF23 is negatively regulated by bone signaling mechanisms (DMP1 and PHEX) and is positively regulated by systemic factors [serum inorganic phosphate (Pi), 1,25(OH)2D3, PTH (?)]. (Diagram is modified with permission from R. Sapir-Koren and G. Livshits: Bone mineralization and regulation of phosphate homeostasis. IBMS BoneKEy 8:286–300, 2011)
